RHEA:37067: tRNA-2-methylthio-N(6)-dimethylallyladenosine synthase (part 2 of 3)

- Desulfotalea psychrophila (strain LSv54 / DSM 12343): miaB, tRNA-2-methylthio-N(6)-dimethylallyladenosine synthase (Q6ALW9; by sequence model)
- Dichelobacter nodosus (strain VCS1703A): miaB, tRNA-2-methylthio-N(6)-dimethylallyladenosine synthase (A5EXA7; by sequence model)
- Dictyoglomus thermophilum (strain ATCC 35947 / DSM 3960 / H-6-12): miaB, tRNA-2-methylthio-N(6)-dimethylallyladenosine synthase (B5YE40; by sequence model)
- Dinoroseobacter shibae (strain DSM 16493 / NCIMB 14021 / DFL 12): miaB, tRNA-2-methylthio-N(6)-dimethylallyladenosine synthase (A8LSE7; by sequence model)
- Ectopseudomonas mendocina (strain ymp) (Pseudomonas mendocina): miaB, tRNA-2-methylthio-N(6)-dimethylallyladenosine synthase (A4XYW1; by sequence model)
- Ehrlichia canis (strain Jake): miaB, tRNA-2-methylthio-N(6)-dimethylallyladenosine synthase (Q3YSK6; by sequence model)
- Ehrlichia chaffeensis (strain ATCC CRL-10679 / Arkansas): miaB, tRNA-2-methylthio-N(6)-dimethylallyladenosine synthase (Q2GG00; by sequence model)
- Ehrlichia ruminantium (strain Gardel): miaB, tRNA-2-methylthio-N(6)-dimethylallyladenosine synthase (Q5FHD1; by sequence model)
- Ehrlichia ruminantium (strain Welgevonden): miaB, tRNA-2-methylthio-N(6)-dimethylallyladenosine synthase (Q5HBR5; by sequence model)
- Ehrlichia sennetsu (strain ATCC VR-367 / Miyayama) (Neorickettsia sennetsu): miaB, tRNA-2-methylthio-N(6)-dimethylallyladenosine synthase (Q2GCU4; by sequence model)
- Endomicrobium trichonymphae: miaB, tRNA-2-methylthio-N(6)-dimethylallyladenosine synthase (B1H0D2; by sequence model)
- Enterobacter sp. (strain 638): miaB, tRNA-2-methylthio-N(6)-dimethylallyladenosine synthase (A4W838; by sequence model)
- Erwinia tasmaniensis (strain DSM 17950 / CFBP 7177 / CIP 109463 / NCPPB 4357 / Et1/99): miaB, tRNA-2-methylthio-N(6)-dimethylallyladenosine synthase (B2VBL4; by sequence model)
- Erythrobacter litoralis (strain HTCC2594): miaB, tRNA-2-methylthio-N(6)-dimethylallyladenosine synthase (Q2N950; by sequence model)
- Escherichia coli (strain 55989 / EAEC): miaB, tRNA-2-methylthio-N(6)-dimethylallyladenosine synthase (B7L9K8; by sequence model)
- Escherichia coli (strain ATCC 8739 / DSM 1576 / NBRC 3972 / NCIMB 8545 / WDCM 00012 / Crooks): miaB, tRNA-2-methylthio-N(6)-dimethylallyladenosine synthase (B1IYE7; by sequence model)
- Escherichia coli (strain K12 / DH10B): miaB, tRNA-2-methylthio-N(6)-dimethylallyladenosine synthase (B1X656; by sequence model)
- Escherichia coli (strain K12): miaB, tRNA-2-methylthio-N(6)-dimethylallyladenosine synthase (P0AEI1; physiological direction left-to-right; curator inference; PMID:10572129)
- Escherichia coli (strain SE11): miaB, tRNA-2-methylthio-N(6)-dimethylallyladenosine synthase (B6HYN0; by sequence model)
- Escherichia coli (strain SMS-3-5 / SECEC): miaB, tRNA-2-methylthio-N(6)-dimethylallyladenosine synthase (B1LLB3; by sequence model)
- Escherichia coli (strain UTI89 / UPEC): miaB, tRNA-2-methylthio-N(6)-dimethylallyladenosine synthase (Q1REQ5; by sequence model)
- Escherichia coli O139:H28 (strain E24377A / ETEC): miaB, tRNA-2-methylthio-N(6)-dimethylallyladenosine synthase (A7ZJ54; by sequence model)
- Escherichia coli O157:H7: miaB, tRNA-2-methylthio-N(6)-dimethylallyladenosine synthase (P0AEI3; by sequence model)
- Escherichia coli O157:H7 (strain EC4115 / EHEC): miaB, tRNA-2-methylthio-N(6)-dimethylallyladenosine synthase (B5YQL3; by sequence model)
- Escherichia coli O17:K52:H18 (strain UMN026 / ExPEC): miaB, tRNA-2-methylthio-N(6)-dimethylallyladenosine synthase (B7N9R6; by sequence model)
- Escherichia coli O1:K1 / APEC: miaB, tRNA-2-methylthio-N(6)-dimethylallyladenosine synthase (A1A8S9; by sequence model)
- Escherichia coli O45:K1 (strain S88 / ExPEC): miaB, tRNA-2-methylthio-N(6)-dimethylallyladenosine synthase (B7MFS7; by sequence model)
- Escherichia coli O6:H1 (strain CFT073 / ATCC 700928 / UPEC): miaB, tRNA-2-methylthio-N(6)-dimethylallyladenosine synthase (P0AEI2; by sequence model)
- Escherichia coli O6:K15:H31 (strain 536 / UPEC): miaB, tRNA-2-methylthio-N(6)-dimethylallyladenosine synthase (Q0TK19; by sequence model)
- Escherichia coli O7:K1 (strain IAI39 / ExPEC): miaB, tRNA-2-methylthio-N(6)-dimethylallyladenosine synthase (B7NM12; by sequence model)
- Escherichia coli O8 (strain IAI1): miaB, tRNA-2-methylthio-N(6)-dimethylallyladenosine synthase (B7M5I8; by sequence model)
- Escherichia coli O81 (strain ED1a): miaB, tRNA-2-methylthio-N(6)-dimethylallyladenosine synthase (B7MPH7; by sequence model)
- Escherichia coli O9:H4 (strain HS): miaB, tRNA-2-methylthio-N(6)-dimethylallyladenosine synthase (A7ZXT0; by sequence model)
- Escherichia fergusonii (strain ATCC 35469 / DSM 13698 / CCUG 18766 / IAM 14443 / JCM 21226 / LMG 7866 / NBRC 102419 / NCTC 12128 / CDC 0568-73): miaB, tRNA-2-methylthio-N(6)-dimethylallyladenosine synthase (B7LKU3; by sequence model)
- Fervidobacterium nodosum (strain ATCC 35602 / DSM 5306 / Rt17-B1): miaB, tRNA-2-methylthio-N(6)-dimethylallyladenosine synthase (A7HK86; by sequence model)
- Finegoldia magna (strain ATCC 29328 / DSM 20472 / WAL 2508) (Peptostreptococcus magnus): miaB, tRNA-2-methylthio-N(6)-dimethylallyladenosine synthase (B0S1C0; by sequence model)
- Flavobacterium johnsoniae (strain ATCC 17061 / DSM 2064 / JCM 8514 / BCRC 14874 / CCUG 350202 / NBRC 14942 / NCIMB 11054 / UW101) (Cytophaga johnsonae): miaB, tRNA-2-methylthio-N(6)-dimethylallyladenosine synthase (A5FIU2; by sequence model)
- Flavobacterium psychrophilum (strain ATCC 49511 / DSM 21280 / CIP 103535 / JIP02/86): miaB, tRNA-2-methylthio-N(6)-dimethylallyladenosine synthase (A6H119; by sequence model)
- Francisella philomiragia subsp. philomiragia (strain ATCC 25017 / CCUG 19701 / FSC 153 / O#319-036): miaB, tRNA-2-methylthio-N(6)-dimethylallyladenosine synthase (B0TXS4; by sequence model)
- Francisella tularensis subsp. holarctica (strain FTNF002-00 / FTA): miaB, tRNA-2-methylthio-N(6)-dimethylallyladenosine synthase (A7NBR0; by sequence model)
- Francisella tularensis subsp. holarctica (strain LVS): miaB, tRNA-2-methylthio-N(6)-dimethylallyladenosine synthase (Q2A3U6; by sequence model)
- Francisella tularensis subsp. holarctica (strain OSU18): miaB, tRNA-2-methylthio-N(6)-dimethylallyladenosine synthase (Q0BM96; by sequence model)
- Francisella tularensis subsp. mediasiatica (strain FSC147): miaB, tRNA-2-methylthio-N(6)-dimethylallyladenosine synthase (B2SG13; by sequence model)
- Francisella tularensis subsp. novicida (strain ATCC 15482 / CCUG 33449 / U112): miaB, tRNA-2-methylthio-N(6)-dimethylallyladenosine synthase (A0Q6T5; by sequence model)
- Francisella tularensis subsp. tularensis (strain FSC 198): miaB, tRNA-2-methylthio-N(6)-dimethylallyladenosine synthase (Q14IK5; by sequence model)
- Francisella tularensis subsp. tularensis (strain SCHU S4 / Schu 4): miaB, tRNA-2-methylthio-N(6)-dimethylallyladenosine synthase (Q5NH53; by sequence model)
- Francisella tularensis subsp. tularensis (strain WY96-3418): miaB, tRNA-2-methylthio-N(6)-dimethylallyladenosine synthase (A4IYC1; by sequence model)
- Frankia alni (strain DSM 45986 / CECT 9034 / ACN14a): miaB, tRNA-2-methylthio-N(6)-dimethylallyladenosine synthase (Q0RDX2; by sequence model)
- Frankia casuarinae (strain DSM 45818 / CECT 9043 / HFP020203 / CcI3): miaB, tRNA-2-methylthio-N(6)-dimethylallyladenosine synthase (Q2J771; by sequence model)
- Fusobacterium nucleatum subsp. nucleatum (strain ATCC 25586 / DSM 15643 / BCRC 10681 / CIP 101130 / JCM 8532 / KCTC 2640 / LMG 13131 / VPI 4355): miaB, tRNA-2-methylthio-N(6)-dimethylallyladenosine synthase (Q8RG43; by sequence model)
- Geobacillus kaustophilus (strain HTA426): miaB, tRNA-2-methylthio-N(6)-dimethylallyladenosine synthase (Q5L0E8; by sequence model)
- Geobacillus thermodenitrificans (strain NG80-2): miaB, tRNA-2-methylthio-N(6)-dimethylallyladenosine synthase (A4IMH7; by sequence model)
- Geobacter metallireducens (strain ATCC 53774 / DSM 7210 / GS-15): miaB, tRNA-2-methylthio-N(6)-dimethylallyladenosine synthase (Q39TA3; by sequence model)
- Geobacter sulfurreducens (strain ATCC 51573 / DSM 12127 / PCA): miaB, tRNA-2-methylthio-N(6)-dimethylallyladenosine synthase (Q74B44; by sequence model)
- Geotalea uraniireducens (strain Rf4) (Geobacter uraniireducens): miaB, tRNA-2-methylthio-N(6)-dimethylallyladenosine synthase (A5G670; by sequence model)
- Gloeobacter violaceus (strain ATCC 29082 / PCC 7421): miaB, tRNA-2-methylthio-N(6)-dimethylallyladenosine synthase (Q7NE65; by sequence model)
- Gloeothece citriformis (strain PCC 7424) (Cyanothece sp. (strain PCC 7424)): miaB, tRNA-2-methylthio-N(6)-dimethylallyladenosine synthase (B7K993; by sequence model)
- Gluconacetobacter diazotrophicus (strain ATCC 49037 / DSM 5601 / CCUG 37298 / CIP 103539 / LMG 7603 / PAl5): miaB, tRNA-2-methylthio-N(6)-dimethylallyladenosine synthase (A9HIM2; by sequence model)
- Gluconobacter oxydans (strain 621H) (Gluconobacter suboxydans): miaB, tRNA-2-methylthio-N(6)-dimethylallyladenosine synthase (Q5FPF1; by sequence model)
- Granulibacter bethesdensis (strain ATCC BAA-1260 / CGDNIH1): miaB, tRNA-2-methylthio-N(6)-dimethylallyladenosine synthase (Q0BVY6; by sequence model)
- Haemophilus ducreyi (strain 35000HP / ATCC 700724): miaB, tRNA-2-methylthio-N(6)-dimethylallyladenosine synthase (Q7VP74; by sequence model)
- Haemophilus influenzae (strain 86-028NP): miaB, tRNA-2-methylthio-N(6)-dimethylallyladenosine synthase (Q4QPM5; by sequence model)
- Haemophilus influenzae (strain ATCC 51907 / DSM 11121 / KW20 / Rd): miaB, tRNA-2-methylthio-N(6)-dimethylallyladenosine synthase (Q57163; by sequence model)
- Haemophilus influenzae (strain PittEE): miaB, tRNA-2-methylthio-N(6)-dimethylallyladenosine synthase (A5UBB9; by sequence model)
- Haemophilus influenzae (strain PittGG): miaB, tRNA-2-methylthio-N(6)-dimethylallyladenosine synthase (A5UFJ1; by sequence model)
- Hahella chejuensis (strain KCTC 2396): miaB, tRNA-2-methylthio-N(6)-dimethylallyladenosine synthase (Q2SBF4; by sequence model)
- Halalkalibacterium halodurans (strain ATCC BAA-125 / DSM 18197 / FERM 7344 / JCM 9153 / C-125) (Bacillus halodurans): miaB, tRNA-2-methylthio-N(6)-dimethylallyladenosine synthase (Q9KAB7; by sequence model)
- Halorhodospira halophila (strain DSM 244 / SL1) (Ectothiorhodospira halophila (strain DSM 244 / SL1)): miaB, tRNA-2-methylthio-N(6)-dimethylallyladenosine synthase (A1WVF7; by sequence model)
- Helicobacter acinonychis (strain Sheeba): miaB, tRNA-2-methylthio-N(6)-dimethylallyladenosine synthase (Q17YC7; by sequence model)
- Helicobacter hepaticus (strain ATCC 51449 / 3B1): miaB, tRNA-2-methylthio-N(6)-dimethylallyladenosine synthase (Q7VGP6; by sequence model)
- Helicobacter pylori (strain ATCC 700392 / 26695) (Campylobacter pylori): miaB, tRNA-2-methylthio-N(6)-dimethylallyladenosine synthase (P56131; by sequence model)
- Helicobacter pylori (strain DSM 105292 / G27): miaB, tRNA-2-methylthio-N(6)-dimethylallyladenosine synthase (B5ZA35; by sequence model)
- Helicobacter pylori (strain HPAG1): miaB, tRNA-2-methylthio-N(6)-dimethylallyladenosine synthase (Q1CUN4; by sequence model)
- Helicobacter pylori (strain J99 / ATCC 700824) (Campylobacter pylori J99): miaB, tRNA-2-methylthio-N(6)-dimethylallyladenosine synthase (Q9ZMG6; by sequence model)
- Helicobacter pylori (strain P12): miaB, tRNA-2-methylthio-N(6)-dimethylallyladenosine synthase (B6JKJ8; by sequence model)
- Helicobacter pylori (strain Shi470): miaB, tRNA-2-methylthio-N(6)-dimethylallyladenosine synthase (B2USA0; by sequence model)
- Herminiimonas arsenicoxydans: miaB, tRNA-2-methylthio-N(6)-dimethylallyladenosine synthase (A4G267; by sequence model)
- Herpetosiphon aurantiacus (strain ATCC 23779 / DSM 785 / 114-95): miaB, tRNA-2-methylthio-N(6)-dimethylallyladenosine synthase (A9AZY8)
- Histophilus somni (strain 129Pt) (Haemophilus somnus): miaB, tRNA-2-methylthio-N(6)-dimethylallyladenosine synthase (Q0I3Z1; by sequence model)
- Histophilus somni (strain 2336) (Haemophilus somnus): miaB, tRNA-2-methylthio-N(6)-dimethylallyladenosine synthase (B0UUU9; by sequence model)
- Homo sapiens (Human): CDK5RAP1, Mitochondrial tRNA methylthiotransferase CDK5RAP1 (Q96SZ6; physiological direction left-to-right; curator inference; PMID:22422838, PMID:25738458)
- Hydrogenobaculum sp. (strain Y04AAS1): miaB, tRNA-2-methylthio-N(6)-dimethylallyladenosine synthase (B4U8S7; by sequence model)
- Hydrogenovibrio crunogenus (strain DSM 25203 / XCL-2) (Thiomicrospira crunogena): miaB, tRNA-2-methylthio-N(6)-dimethylallyladenosine synthase (Q31IF4; by sequence model)
- Hyphomonas neptunium (strain ATCC 15444): miaB, tRNA-2-methylthio-N(6)-dimethylallyladenosine synthase (Q0C606; by sequence model)
- Idiomarina loihiensis (strain ATCC BAA-735 / DSM 15497 / L2-TR): miaB, tRNA-2-methylthio-N(6)-dimethylallyladenosine synthase (Q5QYC5; by sequence model)
- Jannaschia sp. (strain CCS1): miaB, tRNA-2-methylthio-N(6)-dimethylallyladenosine synthase (Q28UJ8; by sequence model)
- Janthinobacterium sp. (strain Marseille) (Minibacterium massiliensis): miaB, tRNA-2-methylthio-N(6)-dimethylallyladenosine synthase (A6SV24; by sequence model)
- Karelsulcia muelleri (strain GWSS) (Sulcia muelleri): miaB, tRNA-2-methylthio-N(6)-dimethylallyladenosine synthase (A8Z642; by sequence model)
- Kineococcus radiotolerans (strain ATCC BAA-149 / DSM 14245 / SRS30216): miaB, tRNA-2-methylthio-N(6)-dimethylallyladenosine synthase (A6W848; by sequence model)
- Klebsiella pneumoniae subsp. pneumoniae (strain ATCC 700721 / MGH 78578): miaB, tRNA-2-methylthio-N(6)-dimethylallyladenosine synthase (A6T6B5; by sequence model)
- Klebsiella variicola (strain 342) (Klebsiella pneumoniae): miaB, tRNA-2-methylthio-N(6)-dimethylallyladenosine synthase (B5XZQ0; by sequence model)
- Kocuria rhizophila (strain ATCC 9341 / DSM 348 / NBRC 103217 / DC2201): miaB, tRNA-2-methylthio-N(6)-dimethylallyladenosine synthase (B2GKH0; by sequence model)
- Koribacter versatilis (strain Ellin345): miaB, tRNA-2-methylthio-N(6)-dimethylallyladenosine synthase (Q1IQH5; by sequence model)
- Lachnoclostridium phytofermentans (strain ATCC 700394 / DSM 18823 / ISDg) (Clostridium phytofermentans): miaB, tRNA-2-methylthio-N(6)-dimethylallyladenosine synthase (A9KMU9; by sequence model)
- Lawsonia intracellularis (strain PHE/MN1-00): miaB, tRNA-2-methylthio-N(6)-dimethylallyladenosine synthase (Q1MQ52; by sequence model)
- Legionella pneumophila (strain Corby): miaB, tRNA-2-methylthio-N(6)-dimethylallyladenosine synthase (A5IBH7; by sequence model)
- Legionella pneumophila (strain Lens): miaB, tRNA-2-methylthio-N(6)-dimethylallyladenosine synthase (Q5WX12; by sequence model)
- Legionella pneumophila (strain Paris): miaB, tRNA-2-methylthio-N(6)-dimethylallyladenosine synthase (Q5X5N2; by sequence model)
- Legionella pneumophila subsp. pneumophila (strain Philadelphia 1 / ATCC 33152 / DSM 7513): miaB, tRNA-2-methylthio-N(6)-dimethylallyladenosine synthase (Q5ZVV6; by sequence model)
- Leifsonia xyli subsp. xyli (strain CTCB07): miaB, tRNA-2-methylthio-N(6)-dimethylallyladenosine synthase (Q6AE03; by sequence model)
- Leptospira biflexa serovar Patoc (strain Patoc 1 / ATCC 23582 / Paris): miaB, tRNA-2-methylthio-N(6)-dimethylallyladenosine synthase (B0SS31; by sequence model)
- Leptospira biflexa serovar Patoc (strain Patoc 1 / Ames): miaB, tRNA-2-methylthio-N(6)-dimethylallyladenosine synthase (B0S9E2; by sequence model)
- Leptospira borgpetersenii serovar Hardjo-bovis (strain JB197): miaB, tRNA-2-methylthio-N(6)-dimethylallyladenosine synthase (Q04UA3; by sequence model)
- Leptospira borgpetersenii serovar Hardjo-bovis (strain L550): miaB, tRNA-2-methylthio-N(6)-dimethylallyladenosine synthase (Q053R5; by sequence model)
- Leptospira interrogans serogroup Icterohaemorrhagiae serovar Lai (strain 56601): miaB, tRNA-2-methylthio-N(6)-dimethylallyladenosine synthase (Q8F743; by sequence model)
- Leptospira interrogans serogroup Icterohaemorrhagiae serovar copenhageni (strain Fiocruz L1-130): miaB, tRNA-2-methylthio-N(6)-dimethylallyladenosine synthase (Q72PA4; by sequence model)
- Leptothrix cholodnii (strain ATCC 51168 / LMG 8142 / SP-6) (Leptothrix discophora (strain SP-6)): miaB, tRNA-2-methylthio-N(6)-dimethylallyladenosine synthase (B1XYX5; by sequence model)
- Lysinibacillus sphaericus (strain C3-41): miaB, tRNA-2-methylthio-N(6)-dimethylallyladenosine synthase (B1HR59; by sequence model)
- Magnetococcus marinus (strain ATCC BAA-1437 / JCM 17883 / MC-1): miaB, tRNA-2-methylthio-N(6)-dimethylallyladenosine synthase (A0L7K3; by sequence model)
- Malacoplasma penetrans (strain HF-2) (Mycoplasma penetrans): miaB, tRNA-2-methylthio-N(6)-dimethylallyladenosine synthase (Q8EUX4; by sequence model)
- Mannheimia succiniciproducens (strain KCTC 0769BP / MBEL55E): miaB, tRNA-2-methylthio-N(6)-dimethylallyladenosine synthase (Q65RW3; by sequence model)
- Maricaulis maris (strain MCS10) (Caulobacter maris): miaB, tRNA-2-methylthio-N(6)-dimethylallyladenosine synthase (Q0AK79; by sequence model)
- Marinobacter nauticus (strain ATCC 700491 / DSM 11845 / VT8) (Marinobacter aquaeolei): miaB, tRNA-2-methylthio-N(6)-dimethylallyladenosine synthase (A1U494; by sequence model)
- Marinomonas sp. (strain MWYL1): miaB, tRNA-2-methylthio-N(6)-dimethylallyladenosine synthase (A6VZE1; by sequence model)
- Mesorhizobium japonicum (strain LMG 29417 / CECT 9101 / MAFF 303099) (Mesorhizobium loti (strain MAFF 303099)): miaB, tRNA-2-methylthio-N(6)-dimethylallyladenosine synthase (Q98BK3; by sequence model)
- Methylacidiphilum infernorum (isolate V4) (Methylokorus infernorum (strain V4)): miaB, tRNA-2-methylthio-N(6)-dimethylallyladenosine synthase (B3E0M0; by sequence model)
- Methylibium petroleiphilum (strain ATCC BAA-1232 / LMG 22953 / PM1): miaB, tRNA-2-methylthio-N(6)-dimethylallyladenosine synthase (A2SD55; by sequence model)
- Methylobacillus flagellatus (strain ATCC 51484 / DSM 6875 / VKM B-1610 / KT): miaB, tRNA-2-methylthio-N(6)-dimethylallyladenosine synthase (Q1H3L6; by sequence model)
- Methylobacterium radiotolerans (strain ATCC 27329 / DSM 1819 / JCM 2831 / NBRC 15690 / NCIMB 10815 / 0-1): miaB, tRNA-2-methylthio-N(6)-dimethylallyladenosine synthase (B1LWE8; by sequence model)
- Methylobacterium sp. (strain 4-46): miaB, tRNA-2-methylthio-N(6)-dimethylallyladenosine synthase (B0UNY0; by sequence model)
- Methylococcus capsulatus (strain ATCC 33009 / NCIMB 11132 / Bath): miaB, tRNA-2-methylthio-N(6)-dimethylallyladenosine synthase (Q608N1; by sequence model)
- Methylorubrum extorquens (strain CM4 / NCIMB 13688) (Methylobacterium extorquens): miaB, tRNA-2-methylthio-N(6)-dimethylallyladenosine synthase (B7KVE0; by sequence model)
- Methylorubrum extorquens (strain PA1) (Methylobacterium extorquens): miaB, tRNA-2-methylthio-N(6)-dimethylallyladenosine synthase (A9VYZ9; by sequence model)
- Methylorubrum populi (strain ATCC BAA-705 / NCIMB 13946 / BJ001) (Methylobacterium populi): miaB, tRNA-2-methylthio-N(6)-dimethylallyladenosine synthase (B1ZJR5; by sequence model)
- Microcystis aeruginosa (strain NIES-843 / IAM M-2473): miaB, tRNA-2-methylthio-N(6)-dimethylallyladenosine synthase (B0JVM6; by sequence model)
- Moorella thermoacetica (strain ATCC 39073 / JCM 9320): miaB, tRNA-2-methylthio-N(6)-dimethylallyladenosine synthase (Q2RJG3; by sequence model)
- Mus musculus (Mouse): Cdk5rap1, Mitochondrial tRNA methylthiotransferase CDK5RAP1 (Q8BTW8; physiological direction left-to-right; curator inference; PMID:25738458)
- Mycobacterium avium (strain 104): miaB, tRNA-2-methylthio-N(6)-dimethylallyladenosine synthase (A0QIR4)
- Mycobacterium bovis (strain ATCC BAA-935 / AF2122/97): miaB, tRNA-2-methylthio-N(6)-dimethylallyladenosine synthase (P67086; by sequence model)
- Mycobacterium bovis (strain BCG / Pasteur 1173P2): miaB, tRNA-2-methylthio-N(6)-dimethylallyladenosine synthase (A1KM71; by sequence model)
- Mycobacterium leprae (strain TN): miaB, tRNA-2-methylthio-N(6)-dimethylallyladenosine synthase (Q49842; by sequence model)
- Mycobacterium marinum (strain ATCC BAA-535 / M): miaB1, tRNA-2-methylthio-N(6)-dimethylallyladenosine synthase 1 (B2HGN2; by sequence model); miaB2, tRNA-2-methylthio-N(6)-dimethylallyladenosine synthase 2 (B2HL08; by sequence model)
- Mycobacterium sp. (strain JLS): miaB, tRNA-2-methylthio-N(6)-dimethylallyladenosine synthase (A3PYF3; by sequence model)
- Mycobacterium sp. (strain KMS): miaB, tRNA-2-methylthio-N(6)-dimethylallyladenosine synthase (A1UEZ3; by sequence model)
- Mycobacterium sp. (strain MCS): miaB, tRNA-2-methylthio-N(6)-dimethylallyladenosine synthase (Q1BA19; by sequence model)
- Mycobacterium tuberculosis (strain ATCC 25177 / H37Ra): miaB, tRNA-2-methylthio-N(6)-dimethylallyladenosine synthase (A5U685; by sequence model)
- Mycobacterium tuberculosis (strain ATCC 25618 / H37Rv): miaB, tRNA-2-methylthio-N(6)-dimethylallyladenosine synthase (P9WK05; by sequence model)
- Mycobacterium tuberculosis (strain CDC 1551 / Oshkosh): miaB, tRNA-2-methylthio-N(6)-dimethylallyladenosine synthase (P9WK04; by sequence model)
- Mycobacterium ulcerans (strain Agy99): miaB, tRNA-2-methylthio-N(6)-dimethylallyladenosine synthase (A0PT87; by sequence model)
- Mycobacteroides abscessus (strain ATCC 19977 / DSM 44196 / CCUG 20993 / CIP 104536 / JCM 13569 / NCTC 13031 / TMC 1543 / L948) (Mycobacterium abscessus): miaB, tRNA-2-methylthio-N(6)-dimethylallyladenosine synthase (B1MD05; by sequence model)
- Mycolicibacterium gilvum (strain PYR-GCK) (Mycobacterium gilvum (strain PYR-GCK)): miaB, tRNA-2-methylthio-N(6)-dimethylallyladenosine synthase (A4TCM9; by sequence model)
- Mycolicibacterium paratuberculosis (strain ATCC BAA-968 / K-10) (Mycobacterium paratuberculosis): miaB, tRNA-2-methylthio-N(6)-dimethylallyladenosine synthase (Q73W15; by sequence model)
- Mycolicibacterium smegmatis (strain ATCC 700084 / mc(2)155) (Mycobacterium smegmatis): miaB, tRNA-2-methylthio-N(6)-dimethylallyladenosine synthase (A0QVX5; by sequence model)
- Mycolicibacterium vanbaalenii (strain DSM 7251 / JCM 13017 / BCRC 16820 / KCTC 9966 / NRRL B-24157 / PYR-1) (Mycobacterium vanbaalenii): miaB, tRNA-2-methylthio-N(6)-dimethylallyladenosine synthase (A1T7U2; by sequence model)
- Myxococcus xanthus (strain DK1622): miaB, tRNA-2-methylthio-N(6)-dimethylallyladenosine synthase (Q1D5V7; by sequence model)
- Natranaerobius thermophilus (strain ATCC BAA-1301 / DSM 18059 / JW/NM-WN-LF): miaB, tRNA-2-methylthio-N(6)-dimethylallyladenosine synthase (B2A3X6; by sequence model)
- Neisseria gonorrhoeae (strain ATCC 700825 / FA 1090): miaB, tRNA-2-methylthio-N(6)-dimethylallyladenosine synthase (Q5FAI1; by sequence model)
- Neisseria gonorrhoeae (strain NCCP11945): miaB, tRNA-2-methylthio-N(6)-dimethylallyladenosine synthase (B4RNW8; by sequence model)
- Neisseria meningitidis serogroup A / serotype 4A (strain DSM 15465 / Z2491): miaB, tRNA-2-methylthio-N(6)-dimethylallyladenosine synthase (A1IQ34; by sequence model)
- Neisseria meningitidis serogroup B (strain ATCC BAA-335 / MC58): miaB, tRNA-2-methylthio-N(6)-dimethylallyladenosine synthase (Q9JXV8; by sequence model)
- Neisseria meningitidis serogroup C (strain 053442): miaB, tRNA-2-methylthio-N(6)-dimethylallyladenosine synthase (A9M1G4; by sequence model)
- Neisseria meningitidis serogroup C / serotype 2a (strain ATCC 700532 / DSM 15464 / FAM18): miaB, tRNA-2-methylthio-N(6)-dimethylallyladenosine synthase (A1KS33; by sequence model)
- Nitratidesulfovibrio vulgaris (strain ATCC 29579 / DSM 644 / CCUG 34227 / NCIMB 8303 / VKM B-1760 / Hildenborough) (Desulfovibrio vulgaris): miaB, tRNA-2-methylthio-N(6)-dimethylallyladenosine synthase (Q72DE5; by sequence model)
- Nitratidesulfovibrio vulgaris (strain DP4) (Desulfovibrio vulgaris): miaB, tRNA-2-methylthio-N(6)-dimethylallyladenosine synthase (A1VF04; by sequence model)
- Nitratiruptor sp. (strain SB155-2): miaB, tRNA-2-methylthio-N(6)-dimethylallyladenosine synthase (A6Q531; by sequence model)
- Nitrobacter hamburgensis (strain DSM 10229 / NCIMB 13809 / X14): miaB, tRNA-2-methylthio-N(6)-dimethylallyladenosine synthase (Q1QS74; by sequence model)
- Nitrobacter winogradskyi (strain ATCC 25391 / DSM 10237 / CIP 104748 / NCIMB 11846 / Nb-255): miaB, tRNA-2-methylthio-N(6)-dimethylallyladenosine synthase (Q3SMT7; by sequence model)
- Nitrosococcus oceani (strain ATCC 19707 / BCRC 17464 / JCM 30415 / NCIMB 11848 / C-107): miaB, tRNA-2-methylthio-N(6)-dimethylallyladenosine synthase (Q3JEH9; by sequence model)
- Nitrosomonas europaea (strain ATCC 19718 / CIP 103999 / KCTC 2705 / NBRC 14298): miaB, tRNA-2-methylthio-N(6)-dimethylallyladenosine synthase (Q82SI7; by sequence model)
- Nitrosomonas eutropha (strain DSM 101675 / C91 / Nm57): miaB, tRNA-2-methylthio-N(6)-dimethylallyladenosine synthase (Q0AF59; by sequence model)
- Nitrosospira multiformis (strain ATCC 25196 / NCIMB 11849 / C 71): miaB, tRNA-2-methylthio-N(6)-dimethylallyladenosine synthase (Q2Y5J2; by sequence model)
- Nocardia farcinica (strain IFM 10152): miaB, tRNA-2-methylthio-N(6)-dimethylallyladenosine synthase (Q5YT08; by sequence model)
- Nocardioides sp. (strain ATCC BAA-499 / JS614): miaB, tRNA-2-methylthio-N(6)-dimethylallyladenosine synthase (A1SNG0; by sequence model)
- Nostoc punctiforme (strain ATCC 29133 / PCC 73102): miaB, tRNA-2-methylthio-N(6)-dimethylallyladenosine synthase (B2IT24; by sequence model)
- Nostoc sp. (strain PCC 7120 / SAG 25.82 / UTEX 2576): miaB, tRNA-2-methylthio-N(6)-dimethylallyladenosine synthase (Q8YXA3; by sequence model)
- Novosphingobium aromaticivorans (strain ATCC 700278 / DSM 12444 / CCUG 56034 / CIP 105152 / NBRC 16084 / F199): miaB, tRNA-2-methylthio-N(6)-dimethylallyladenosine synthase (Q2G9P6; by sequence model)
- Oceanobacillus iheyensis (strain DSM 14371 / CIP 107618 / JCM 11309 / KCTC 3954 / HTE831): miaB, tRNA-2-methylthio-N(6)-dimethylallyladenosine synthase (Q8EQR4; by sequence model)
- Oleidesulfovibrio alaskensis (strain ATCC BAA-1058 / DSM 17464 / G20) (Desulfovibrio alaskensis): miaB, tRNA-2-methylthio-N(6)-dimethylallyladenosine synthase (Q30YS1; by sequence model)
- Opitutus terrae (strain DSM 11246 / JCM 15787 / PB90-1): miaB, tRNA-2-methylthio-N(6)-dimethylallyladenosine synthase (B1ZVI7; by sequence model)
- Orientia tsutsugamushi (strain Boryong) (Rickettsia tsutsugamushi): miaB, tRNA-2-methylthio-N(6)-dimethylallyladenosine synthase (A5CC78; by sequence model)
- Orientia tsutsugamushi (strain Ikeda) (Rickettsia tsutsugamushi): miaB, tRNA-2-methylthio-N(6)-dimethylallyladenosine synthase (B3CV38; by sequence model)
- Paenarthrobacter aurescens (strain TC1): miaB, tRNA-2-methylthio-N(6)-dimethylallyladenosine synthase (A1R550; by sequence model)
- Parabacteroides distasonis (strain ATCC 8503 / DSM 20701 / CIP 104284 / JCM 5825 / NCTC 11152): miaB, tRNA-2-methylthio-N(6)-dimethylallyladenosine synthase (A6LEM6; by sequence model)
- Paraburkholderia phymatum (strain DSM 17167 / CIP 108236 / LMG 21445 / STM815) (Burkholderia phymatum): miaB, tRNA-2-methylthio-N(6)-dimethylallyladenosine synthase (B2JD88; by sequence model)
- Paraburkholderia phytofirmans (strain DSM 17436 / LMG 22146 / PsJN) (Burkholderia phytofirmans): miaB, tRNA-2-methylthio-N(6)-dimethylallyladenosine synthase (B2SYI5; by sequence model)
- Paraburkholderia xenovorans (strain LB400): miaB, tRNA-2-methylthio-N(6)-dimethylallyladenosine synthase (Q13UD5; by sequence model)
- Paracidovorax citrulli (strain AAC00-1) (Acidovorax citrulli): miaB, tRNA-2-methylthio-N(6)-dimethylallyladenosine synthase (A1TKI5; by sequence model)
- Paracoccus denitrificans (strain Pd 1222): miaB, tRNA-2-methylthio-N(6)-dimethylallyladenosine synthase (A1B8C4; by sequence model)
- Parafrankia sp. (strain EAN1pec): miaB, tRNA-2-methylthio-N(6)-dimethylallyladenosine synthase (A8L6J8; by sequence model)
- Paramagnetospirillum magneticum (strain ATCC 700264 / AMB-1) (Magnetospirillum magneticum): miaB, tRNA-2-methylthio-N(6)-dimethylallyladenosine synthase (Q2VYQ8; by sequence model)
- Parasynechococcus marenigrum (strain WH8102): miaB, tRNA-2-methylthio-N(6)-dimethylallyladenosine synthase (Q7U5R0; by sequence model)
- Parvibaculum lavamentivorans (strain DS-1 / DSM 13023 / NCIMB 13966): miaB, tRNA-2-methylthio-N(6)-dimethylallyladenosine synthase (A7HZ82; by sequence model)
- Pasteurella multocida (strain Pm70): miaB, tRNA-2-methylthio-N(6)-dimethylallyladenosine synthase (Q9L699; by sequence model)
- Pectobacterium atrosepticum (strain SCRI 1043 / ATCC BAA-672) (Erwinia carotovora subsp. atroseptica): miaB, tRNA-2-methylthio-N(6)-dimethylallyladenosine synthase (Q6D7K6; by sequence model)
- Pelagibacter ubique (strain HTCC1062): miaB, tRNA-2-methylthio-N(6)-dimethylallyladenosine synthase (Q4FNN5; by sequence model)
- Pelobacter propionicus (strain DSM 2379 / NBRC 103807 / OttBd1): miaB, tRNA-2-methylthio-N(6)-dimethylallyladenosine synthase (A1APR6; by sequence model)
- Pelodictyon phaeoclathratiforme (strain DSM 5477 / BU-1): miaB, tRNA-2-methylthio-N(6)-dimethylallyladenosine synthase (B4SCB6; by sequence model)
- Pelotomaculum thermopropionicum (strain DSM 13744 / JCM 10971 / SI): miaB, tRNA-2-methylthio-N(6)-dimethylallyladenosine synthase (A5D2K1; by sequence model)
- Petrotoga mobilis (strain DSM 10674 / SJ95): miaB, tRNA-2-methylthio-N(6)-dimethylallyladenosine synthase (A9BGV7; by sequence model)
- Phenylobacterium zucineum (strain HLK1): miaB, tRNA-2-methylthio-N(6)-dimethylallyladenosine synthase (B4RC70; by sequence model)
- Phocaeicola vulgatus (strain ATCC 8482 / DSM 1447 / JCM 5826 / CCUG 4940 / NBRC 14291 / NCTC 11154) (Bacteroides vulgatus): miaB, tRNA-2-methylthio-N(6)-dimethylallyladenosine synthase (A6KZJ2; by sequence model)
- Photobacterium profundum (strain SS9): miaB, tRNA-2-methylthio-N(6)-dimethylallyladenosine synthase (Q6LNA5; by sequence model)
- Photorhabdus laumondii subsp. laumondii (strain DSM 15139 / CIP 105565 / TT01) (Photorhabdus luminescens subsp. laumondii): miaB, tRNA-2-methylthio-N(6)-dimethylallyladenosine synthase (Q7MB63; by sequence model)
- Picosynechococcus sp. (strain ATCC 27264 / PCC 7002 / PR-6) (Agmenellum quadruplicatum): miaB, tRNA-2-methylthio-N(6)-dimethylallyladenosine synthase (B1XQK7; by sequence model)
- Polaromonas naphthalenivorans (strain CJ2): miaB, tRNA-2-methylthio-N(6)-dimethylallyladenosine synthase (A1VSP2; by sequence model)
- Polaromonas sp. (strain JS666 / ATCC BAA-500): miaB, tRNA-2-methylthio-N(6)-dimethylallyladenosine synthase (Q12EH0; by sequence model)
- Polynucleobacter asymbioticus (strain DSM 18221 / CIP 109841 / QLW-P1DMWA-1) (Polynucleobacter necessarius subsp. asymbioticus): miaB, tRNA-2-methylthio-N(6)-dimethylallyladenosine synthase (A4T007; by sequence model)
- Polynucleobacter necessarius subsp. necessarius (strain STIR1): miaB, tRNA-2-methylthio-N(6)-dimethylallyladenosine synthase (B1XS06; by sequence model)
- Porphyromonas gingivalis (strain ATCC 33277 / DSM 20709 / CIP 103683 / JCM 12257 / NCTC 11834 / 2561): miaB, tRNA-2-methylthio-N(6)-dimethylallyladenosine synthase (B2RKG6; by sequence model)
- Porphyromonas gingivalis (strain ATCC BAA-308 / W83): miaB, tRNA-2-methylthio-N(6)-dimethylallyladenosine synthase (Q7MAW4; by sequence model)
- Prochlorococcus marinus (strain AS9601): miaB, tRNA-2-methylthio-N(6)-dimethylallyladenosine synthase (A2BSM6; by sequence model)
- Prochlorococcus marinus (strain MIT 9211): miaB, tRNA-2-methylthio-N(6)-dimethylallyladenosine synthase (A9BBS2; by sequence model)
- Prochlorococcus marinus (strain MIT 9215): miaB, tRNA-2-methylthio-N(6)-dimethylallyladenosine synthase (A8G6B6; by sequence model)
